Reaction: ATP + 3-Amino-4,7-dihydroxy-8-methylcoumarin + Coumeroic acid <-> Diphosphate + AMP + Coumermic acid (SABIO-RK)